# C1c-C4a:O1a-*:C1d+O1a-C1d+O4a
KEGG reaction class RC01736 (atom-type changes at the reaction centre, the different atoms and the matched atoms)

Substrate-product pairs:
* Chloral hydrate / Chloral

Reactions:
* Chloral + H2O <=> Chloral hydrate (R07101)

Pathways:
* Metabolism of xenobiotics by cytochrome P450 (rn00980)
